Relations of Homo sapiens IGFL4 in Comparative Toxicogenomics Database, through Pathway Commons

IGFL4 is affected by Arsenic [PMID 25304211]; Licochalcone B [PMID 33647349]; aristolochic acid A [PMID 33212167]; benzo[a]pyrene [PMID 27901495, 32234424]; bisphenol A [PMID 31601247]; butanal [PMID 26079696]; pentanal [PMID 26079696]; tris(2-butoxyethyl) phosphate [PMID 29024780].